Thiamine metabolism in an organism that the file does not name
Subsystem of OptFlux repository model iRsp1095, a genome-scale metabolic model of an organism that the file does not name. It holds 6 reactions.

1. thiamine diphosphokinase (RXN1324)
   Thiamine + ATP <-> Thiamindiphosphate + AMP  (cytosol)

2. putative deoxyribonucleotide triphosphate pyrophosphatase (RXN0764)
   Thiamindiphosphate + H2O -> Thiaminmonophosphate + 2 H + Orthophosphate  (cytosol)

3. thiamine-phosphate pyrophosphorylase (RXN0886)
   4-Methyl-5-(2-phosphoethyl)-thiazole + 2 H + 2-Methyl-4-amino-5-hydroxymethylpyrimidinediphosphate <-> Diphosphate + Thiaminmonophosphate  (cytosol)

4. phosphomethylpyrimidine kinase (RXN0884)
   4-Amino-5-hydroxymethyl-2-methylpyrimidine + ATP <-> H + 4-Amino-2-methyl-5-phosphomethylpyrimidine + ADP  (cytosol)

5. phosphomethylpyrimidine kinase (RXN0883)
   ATP + 4-Amino-2-methyl-5-phosphomethylpyrimidine <-> 2-Methyl-4-amino-5-hydroxymethylpyrimidinediphosphate + ADP  (cytosol)

6. putative hydoxyethylthiazole kinase (RXN0885)
   ATP + 5-(2-Hydroxyethyl)-4-methylthiazole <-> 4-Methyl-5-(2-phosphoethyl)-thiazole + H + ADP  (cytosol)